Operon: bluF
Species: Escherichia coli K-12 MG1655
Database: RegulonDB 14.5
Location: 1214264-1215475, reverse strand
Promoter sequences: the transcription start is the capital letter

Genes in order:
1. bluF (b1163): blue light- and temperature-regulated antirepressor BluF

Transcription units:
- bluF, from promoter bluFp (sigma70), start -31 from bluF, sequence aaacggttatgttttggtattaaaagaaagacacaagaagatatgtctgttaccgtcttaCtctcgcctcacccattaccc; activated by RcdA. Weak evidence, PMID 19332833.
